Pip (MGI:MGI:102696)
Organism: Mus musculus
Type: Gene Ontology causal activity model

Annotated activities:
- Pip acts causally upstream of or within regulation of immune system process [PMID 20052012]
- Pip has protein binding; input Aqp5 [PMID 18696337]
Other statements:
- Pip (located in apical plasma membrane (part of lacrimal gland)) [PMID 18696337]
- Pip (located in extracellular region (part of saliva)) [PMID 20052012]
- Pip (located in extracellular region (part of tear)) [PMID 20052012]